Organism: Burkholderia pseudomallei (strain 1106a)

Member: Bifunctional protein FolD, gene folD (BURPS1106A_2672), UniProt A3NX53, EC 1.5.1.5, 3.5.4.9
  (6R)-5,10-methylene-5,6,7,8-tetrahydrofolate + NADP(+) = (6R)-5,10-methenyltetrahydrofolate + NADPH [RHEA:22812]
  (6R)-5,10-methenyltetrahydrofolate + H2O = (6R)-10-formyltetrahydrofolate + H(+) [RHEA:23700]
  Function: Catalyzes the oxidation of 5,10-methylenetetrahydrofolate to 5,10-methenyltetrahydrofolate and then the hydrolysis of 5,10-methenyltetrahydrofolate to 10-formyltetrahydrofolate.
  Evidence for the pathway: by sequence model

Pathway: tetrahydrofolate interconversion (one-carbon metabolism) in Burkholderia pseudomallei (strain 1106a).
